19-O-beta-glucopyranosyl-steviol (cpd32349) in ModelSEED biochemistry

formula C26H40O8, charge 0, mass 480.597; SMILES C=C1C[C@@]23CC[C@H]4[C@@](C)(CCC[C@@]4(C)C(=O)O[C@@H]4O[C@H](CO)[C@@H](O)[C@H](O)[C@H]4O)[C@@H]2CC[C@]1(O)C3; InChIKey OQPOFZJZPYRNFF-CULFPKEHSA-N

MetaCyc CPD-14508

Formed in:
- UDP-glucose + (14alpha)-13-hydroxykaur-16-en-18-oic-acid <=> UDP + 19-O-beta-glucopyranosyl-steviol (rxn45629)
Consumed in:
- UDP-glucose + 19-O-beta-glucopyranosyl-steviol <=> UDP + H+ + 1-o-[(5 (rxn47883)